MNXR159665: Monogalactosyldiacylglycerol synthase(16:1(9Z)/16:0)

Reaction: 1,2-Diacyl-sn-glycerol(16:1(9Z)/16:0) (MNXM1091520) + UDP-alpha-D-galactose (MNXM1104754) = 1,2-Diacyl-3-O-galactosyl-sn-glycerol(16:1(9Z)/16:0) (MNXM1093366) + UDP (MNXM1102128)
Not balanced or not checked.
Compounds:
- 1,2-Diacyl-sn-glycerol(16:1(9Z)/16:0) (MNXM1091520; biggM:12dgr1619Z160)
- UDP-alpha-D-galactose (MNXM1104754; chebi:66914), C15H22N2O17P2, charge -2, SMILES O=C1C=CN([C@@H]2O[C@H](COP(=O)([O-])OP(=O)([O-])O[C@H]3O[C@H](CO)[C@H](O)[C@H](O)[C@H]3O)[C@@H](O)[C@H]2O)C(=O)N1
- 1,2-Diacyl-3-O-galactosyl-sn-glycerol(16:1(9Z)/16:0) (MNXM1093366; biggM:mgdg1619Z160)
- UDP (MNXM1102128; chebi:58223), C9H11N2O12P2, charge -3, SMILES O=C1C=CN([C@@H]2O[C@H](COP(=O)([O-])OP(=O)([O-])[O-])[C@@H](O)[C@H]2O)C(=O)N1

The same reaction in each source database:
- BiGG MGDGS_HDE_PALM_h (Monogalactosyldiacylglycerol synthase(16:1(9Z)/16:0)): H+ + UDP C9H11N2O12P2 + 1,2-Diacyl-3-O-galactosyl-sn-glycerol(16:1(9Z)/16:0) = UDPgalactose + 1,2-Diacyl-sn-glycerol(16:1(9Z)/16:0)
